Sirt1/AMPK/PGC1/PPAR signaling network
Therapies in inborn errors of oxidative metabolism. Manuel Schiff, et al. Trends Endocrinol Metab. ;23(9):488-495. PMC4135311, Figure 2

The Sirt1/AMPK/PGC1/PPAR signaling network. A schematized and partial view of the signaling pathway indicating its major downstream targets (bottom) and factors susceptible to interfere with signaling (green arrows). Abbreviations: AICAR, 5-aminoimidazole-4-carboxamide ribonucleoside; AMPK, AMP-activated protein kinase; FOXO, forkhead box O; OXPHOS, oxidative phosphorylation; PGC1, peroxisome proliferator-activated receptor γ coactivator 1; PPAR, peroxisome proliferator-activated receptor; RXR, retinoid X receptor.

Possible Homo sapiens genes, matched automatically to the figure's text: FOXO1, PPARA, MICE
